CAMK1D (calcium/calmodulin-dependent protein kinase ID)
Signalling relations curated in SPIKE. Organism: Homo sapiens.

Member of: CAMK1/F (family)
Upstream: MYC inhibits (-) CAMK1D by transcription regulation. MYC putative target genes [Zeller 2006, PMID 17093053]